A biosynthetic gene cluster
Organism: Streptomyces fradiae (NCBI taxon 1906)
Biosynthetic class: PKS
Locus: AF164961.1
Annotation: completeness unknown, quality questionable.

Genes, in cluster order
- AAF00212.1: unknown. predicted role: regulatory
- AAF00213.1: unknown
- urdGT1a (AAF00214.1): glycosyl transferase. predicted role: biosynthetic; domains MGT
- urdGT1b (AAF00215.1): glycosyl transferase. predicted role: biosynthetic; domains MGT
- urd-Int (AAF00216.1): integrase. predicted role: other
- urdGT1c (AAF00217.1): glycosyl transferase. predicted role: biosynthetic; domains MGT
- urdK (AAF00218.1): regulatory protein. predicted role: regulatory
- urdJ (AAF00219.1): transporter. predicted role: transport
- urdO (AAF00220.1): UrdO

References: PMID 10658661

This cluster makes urdamycin (MIBiG BGC0000277).

Compounds
- urdamycin: C44H58O17S, 890.3395 Da; SMILES C[C@H]1[C@H](CC[C@@H](O1)O[C@]23C(=O)C[C@](C[C@]2(C(=CC4=C3C(=O)C5=C(C4=O)C(=C(C=C5)[C@H]6C[C@H]([C@@H]([C@H](O6)C)O)O[C@H]7CC[C@@H]([C@@H](O7)C)O[C@H]8C[C@H]([C@@H]([C@H](O8)C)O)O)O)SC)O)(C)O)O; bioactivity: antibacterial, cytotoxic; database ids pubchem:175975